smarca1 (ZFIN:ZDB-GENE-070705-296)
GO-CAM causal activity model. Organism: Danio rerio.

Annotated activities:
- smarca1 acts causally upstream of or within primitive hemopoiesis [mutant phenotype: PMID 24240475]
- smarca1 acts causally upstream of or within neural plate anterior/posterior regionalization [genetic interaction: PMID 26041917]
- smarca1 acts causally upstream of or within primitive erythrocyte differentiation [mutant phenotype: PMID 24240475]
- smarca1 has protein binding; input bptf [physical interaction: PMID 26041917]